Possible Homo sapiens genes, matched automatically to the figure's text: PKP2, PKP1, TES, ABI3, ADA, CS

Caption: Gene interaction pathway. Network visualization for interaction of the 93 candidate genes and regulatory factors observed from the QTL results using Cytoscape_V2.6.3 software. Genes are presented as nodes and gene interactions are presented as edges. (a) The five regulatory factors and genes that are directly affected by only one regulatory factor: the five regulatory factors indicated by round rectangle with different color (yellow, LEC2; pink, LEC1; green, FUS3; light blue, ABI3; red, WRI1), while the genes are depicted as hexagon with the same color of the regulatory factors which linked to them. (b) The genes affected by two or more regulatory factors, denoting as diamond-shaped nodes, and the two diamond-shaped nodes with light blue color are LFY and SEP2, separately. (c) The genes indirectly affected by regulatory factors. In the middle of the cluster are three very important genes in fatty acid synthesis denoted as rectangle nodes with different color (pink, FAD2; green, FAE1; light yellow, FATB), and other genes are depicted as ellipse pink-filled nodes.
Paper: New insights into the genetic networks affecting seed fatty acid concentrations in Brassica napus. Xiaodong Wang, et al. BMC Plant Biol. 2015;15:91. PMC4377205, F4
Pathway figure: Gene interaction pathway
